Organism: Homo sapiens
Source: CORUM
Cell line: HEK293T cells
Purification: anti tag coimmunoprecipitation
Reference: PMID 26468278

Subunits (3):
- FOXK2 (forkhead box K2): Forkhead box protein K2
- PLK1 (polo like kinase 1): Serine/threonine-protein kinase PLK1
- SPAG9 (sperm associated antigen 9): C-Jun-amino-terminal kinase-interacting protein 4

Complex: FOXK2-PLK1-SPAG9 complex
FOXK2-PLK1-SPAG9 complex is found predominantly in cells arrested in the G2/M phase, which express the highest levels of PLK1.
